Automatic matches of the figure's words to Homo sapiens gene names (unchecked): KLK15, ETF1, ACACA, LEMD3, ACACB, SLC26A4

Caption: Schematic diagram of how the ERF1 transcription factor might act through the GA biosynthetic pathway to promote germination in and seeds during high-temperature imbibition, as denoted by the dashed arrow. The LsERF1 transcription factor may activate the transcription of LsGA3ox1 to elevate the biosynthesis of active GA and alter the hormonal ratio of GA and . The presence of GA subsequently promotes the expression of CWRE-associated genes such as LsMAN1 to induce endosperm weakening for radicle protrusion. Not all biochemical steps are shown. Solid lines indicate interactions that have been demonstrated in prior studies. ABA8′ox, -8′-hydroxylase; KO, ent-kaurene oxidase; PDS, phytoene desaturase; SAM, S-adenosyl-Met.
Paper: Genetic Variation for Thermotolerance in Lettuce Seed Germination Is Associated with Temperature-Sensitive Regulation of ETHYLENE RESPONSE FACTOR1 (ERF1). Fei-Yian Yoong, et al. Plant Physiol. 2016 Jan;170(1):472-488. PMC4704578, Figure 7
Pathway figure: Schematic diagram of how the ERF1 transcription factor might act through the GA biosynthetic pathway to promote germination in  and  seeds during high-temperature imbibition, as denoted by the dashed arrow
